MNXR194959: unspecific monooxygenase

Reaction: 4-Hydroxybutyl fimasartan (MNXM1137309) + NADP(+) (MNXM5) + H2O (WATER) = fimasartan (MNXM156071) + O2 (MNXM735438) + NADPH (MNXM738702)
Not balanced or not checked.
Compounds:
- 4-Hydroxybutyl fimasartan (MNXM1137309; sabiorkM:31653)
- NADP(+) (MNXM5; chebi:58349), C21H25N7O17P3, charge -3, SMILES NC(=O)C1=CC=C[N+]([C@@H]2O[C@H](COP(=O)([O-])OP(=O)([O-])OC[C@H]3O[C@@H](N4C=NC5=C4N=CN=C5N)[C@H](OP(=O)([O-])[O-])[C@@H]3O)[C@@H](O)[C@H]2O)=C1
- H2O (WATER; mnx:WATER), H2O, charge 0, SMILES [H]O[H]
- fimasartan (MNXM156071; chebi:136044), C27H31N7OS, charge 0, SMILES CCCCC1=NC(C)=C(CC(=S)N(C)C)C(=O)N1CC1=CC=C(C2=CC=CC=C2C2=NN=NN2)C=C1
- O2 (MNXM735438; chebi:15379), O2, charge 0, SMILES O=O
- NADPH (MNXM738702; chebi:57783), C21H26N7O17P3, charge -4, SMILES NC(=O)C1=CN([C@@H]2O[C@H](COP(=O)([O-])OP(=O)([O-])OC[C@H]3O[C@@H](N4C=NC5=C4N=CN=C5N)[C@H](OP(=O)([O-])[O-])[C@@H]3O)[C@@H](O)[C@H]2O)C=CC1
EC numbers: 1.14.14.1 (unspecific monooxygenase)

The same reaction in each source database:
- SABIO-RK 15525: NADPH + O2 + Fimasartan = H2O + NADP+ + 4-Hydroxybutyl fimasartan
